Intracellular and Extracellular mode of Toll‐like receptor (TLR) signalling pathways: signalling heterogeneity in TLR pathways arises from the differential recognition of pathogen‐associated molecular patterns (PAMPs) by different TLRs
Redundant and regulatory roles for Toll‐like receptors in Leishmania infection. P. Chauhan, et al. Clin Exp Immunol. 2017 Nov;190(2):167-186. PMC5629438, F3

Intracellular and Extracellular mode of Toll‐like receptor (TLR) signalling pathways: signalling heterogeneity in TLR pathways arises from the differential recognition of pathogen‐associated molecular patterns (PAMPs) by different TLRs. In uninfected macrophages, TLR dimers are presumed to exist in a low‐affinity binding state. The binding of ligand is suggested to induce a conformational change that brings two Toll/IL‐1 receptor (TIR) domains into the close proximity of each other creating the signalling platform necessary for the recruitment of different adaptor molecules. Upon ligand binding, TLRs recruit major adaptor proteins: myeloid differentiation factor 88 (MyD88) and MyD88‐like adaptor protein/Toll IL receptor‐TIR domain containing adaptor‐like protein (MAL/TIRAP). MyD88 contains a C‐terminal TIR domain and an N‐terminal death domain, which is known to recruit the serine/threonine kinases of the IL‐1 receptor associated kinase (IRAK) family. MAL/TIRAP is essential for TLR‐2 and TLR‐4 to signal through the MyD88 pathway. TRIF (TIR domain containing adaptor protein inducing IFN‐γ) or TRAM (TRIF‐related adaptor molecule) signal from the cytosolic region of TIR domain of the intracellular TLR‐3 and TLR‐4 leading to the activation of Interferon regulatory factor (IRF)‐3 via tank binding kinase (TBK)‐1 and I kappa B kinase (IKK)ɛ.

Text mining of the figure suggests these Homo sapiens genes: TLR4, TLR2, TLR6, TLR5, CD14, TIRAP, MAL, MYD88, IRAK1, IRAK2, TLR3, IRAK4, TLR8, TLR7, TRAF6, TLR9, TRAF3, TAB2, TAB3, TAB1, TBK1, ELK1, IRF3
